EC 1.1.1.39: malate dehydrogenase (decarboxylating) (BRENDA) (part 3 of 3)
Reaction: (S)-malate + NAD+ = pyruvate + CO2 + NADH

Ren, J.G.; Seth, P.; Everett, P.; Clish, C.B.; Sukhatme, V.P. Induction of erythroid differentiation in human erythroleukemia cells by depletion of malic enzyme 2 (2010), PLoS ONE, 5, e12520.
Organisms: Homo sapiens
Natural substrates and products: (S)-malate + NAD+ => pyruvate + NADH + CO2
Cofactors: NAD+
Function: higher expression of ME2 correlates with the degree of cell de-differentiation. Knockdown of ME2 leads to induction of erythroid differentiation, and diminished proliferation of tumor cells and increased apoptosis in vitro. ME2 knockdown also totally abolishes growth of K562 cells in nude mice. Depletion of endogenous ME2 levels enhances reactive oxygen species, increases NAD+/NADH and NADP+/NADPH ratio and inhibits ATP production in K562 cells. ME2 depletion resulted in high orotate levels, suggesting potential impairment of pyrimidine metabolism
Localisation: mitochondrion (ME2)
Source tissue: K-562 cell (erythroleukemia cells)
Variants: stable knockdown of ME2 in K-562 tumor cells using three independent shRNA hairpins targeting ME2, effects on K562 cell proliferation, knockout of ME2 induces erythroid differentiation, phenotype, detailed overview
Application: medicine (ME2 as a potentially novel metabolic target for leukemia therapy)
Names used: malic enzyme 2; ME2

Zhang, Y.; Aono, T.; Poole, P.; Finan, T.M. NAD(P)+-malic enzyme mutants of Sinorhizobium sp. strain NGR234, but not Azorhizobium caulinodans ORS571, maintain symbiotic N2 fixation capabilities (2012), Appl. Environ. Microbiol., 78, 2803-2812.
Organisms: Azorhizobium caulinodans, Sinorhizobium sp., Sinorhizobium sp. NGR234
Protein: gene azc3656 [Azorhizobium caulinodans]; dme (B6E9W4) (gene azc3656 or dme) [Sinorhizobium sp., Sinorhizobium sp. NGR234]
Natural substrates and products: (S)-malate + NAD(P)+ -> pyruvate + CO2 + NAD(P)H [Azorhizobium caulinodans]; (S)-malate + NAD+ -> pyruvate + CO2 + NADH [Sinorhizobium sp., Sinorhizobium sp. NGR234]; (S)-malate + NADP+ -> pyruvate + CO2 + NADPH [Sinorhizobium sp., Sinorhizobium sp. NGR234]
Cofactors: NAD+ [Sinorhizobium sp.]; NAD+ (preferred cofactor) [Azorhizobium caulinodans]; NADP+ [Azorhizobium caulinodans, Sinorhizobium sp.]
Activators (+): fumarate [Azorhizobium caulinodans, Sinorhizobium sp.]; succinate [Azorhizobium caulinodans, Sinorhizobium sp.]
Inhibitors (-): acetyl-CoA [Azorhizobium caulinodans, Sinorhizobium sp.]
KM: 0.101 mM for NAD+ (pH 7.8, 30°C, AZC3656) [Sinorhizobium sp.]; 0.59 mM for (S)-malate (pH 7.8, 30°C, AZC3656, in presence of 1 mM fumarate) [Sinorhizobium sp.]; 0.64 mM for (S)-malate (pH 7.8, 30°C, AZC3656, in presence of 10 mM succinate) [Sinorhizobium sp.]; 2.1 mM for NADP+ (pH 7.8, 30°C, AZC3656) [Sinorhizobium sp.]; 2.7 mM for (S)-malate (pH 7.8, 30°C, AZC3656) [Sinorhizobium sp.]; 27.6 mM for (S)-malate (pH 7.8, 30°C, AZC3656, in presence of 0.05 mM acetyl-CoA) [Sinorhizobium sp.]
Specific activity: 0.201 µmol/min/mg (NAD+-dependent ME activity in the wild-type strain, pH 7.8, 30°C, AZC3656) [Sinorhizobium sp.]
Function: malfunction (dme mutants of the broad-host-range Sinorhizobium sp. strain NGR234 form nodules whose level of N2 fixation vary from 27 to 83% (plant dry weight) of the wild-type level, depending on the host plant inoculated. The single dme mutant fixes N2 at reduced rate. A pckA dme double mutant has no N2-fixing activity, PCK is phosphoenolpyruvate carboxykinase. Symbiotic phenotypes of NGR234 and NGR234 dme mutants on different host plants, overview) [Sinorhizobium sp.]; physiological function (AZC3656 protein is a NAD+-malic enzyme, i.e. DME, while AZC0119 protein is not a malic enzyme. DME is considered an important enzyme for regulating C4-dicarboxylic acid metabolism in N2-fixing bacteroids because its activity is strongly inhibited by acetyl-CoA and stimulated by fumarate and succinate. The NAD+-malic enzyme is required for N2 fixation, and this activity is thought to be required for the anaplerotic synthesis of pyruvate. But NGR234 bacteroids appear to synthesize pyruvate from TCA cycle intermediates via DME or PCK, phosphoenolpyruvate carboxykinase, pathways, overview) [Sinorhizobium sp.]; physiological function (DME is considered an important enzyme for regulating C4-dicarboxylic acid metabolism in N2-fixing bacteroids because its activity is strongly inhibited by acetyl-CoA and stimulated by fumarate and succinate. The NAD+-malic enzyme is required for N2 fixation, and this activity is thought to be required for the anaplerotic synthesis of pyruvate) [Azorhizobium caulinodans]
Variants: azc3656 mutants show about 4fold reduced NAD+-malic enzyme activity [Sinorhizobium sp.]
pH optimum: 7.8 (AZC3656 shows high NAD+-ME activity at pH 7.8, with Michaelis-Menten-like kinetics, at various concentrations of malate, The enzyme exhibits only a very limited positive cooperativity with respect to malate) [Sinorhizobium sp.]
Temperature optimum: 30 °C (assay at) [Sinorhizobium sp.]
Cloning: gene dme or azc3656, DNA and amino acid sequence determination and analysis, expression as His-tagged enzyme in Escherichia coli [Sinorhizobium sp.]
Purification: recombinant His-tagged enzyme AZC3656 from Escherichia coli by nickel affinity chromatography [Sinorhizobium sp.]
Names used: AZC3656 protein [Azorhizobium caulinodans, Sinorhizobium sp.]; DME [Azorhizobium caulinodans, Sinorhizobium sp.]; NAD(P)+-malic enzyme [Azorhizobium caulinodans, Sinorhizobium sp.]

Rodriguez, E.; Navone, L.; Casati, P.; Gramajo, H. Impact of malic enzymes on antibiotic and triacylglycerol production in Streptomyces coelicolor (2012), Appl. Environ. Microbiol., 78, 4571-4579.
Organisms: Streptomyces coelicolor, Streptomyces coelicolor M145
Protein: gene Sco2951 [Streptomyces coelicolor, Streptomyces coelicolor M145]
Natural substrates and products: (S)-malate + NAD+ -> pyruvate + CO2 + NADH [Streptomyces coelicolor, Streptomyces coelicolor M145]
Cofactors: NAD+ (dependent on) [Streptomyces coelicolor]
Metals and ions: Mg2+ (activates) [Streptomyces coelicolor]
KM: 4.3 mM for NAD+ (pH 8.0, 30°C, recombinant enzyme) [Streptomyces coelicolor]; 8.1 mM for (S)-malate (pH 8.0, 30°C, recombinant enzyme) [Streptomyces coelicolor]
Function: malfunction (the single Sco2951 and the double Sco2951 Sco5261 mutants, deficient in ME-NAD and ME-NADP, EC 1.1.1.40, activity, display a strong reduction in the production of the polyketide antibiotic actinorhodin. Additionally, the Sco2951/Sco5261 mutant shows a decrease in stored triacylglycerides during exponential growth) [Streptomyces coelicolor]; physiological function (the enzyme plays a role in antibiotic and triacylglycerol production, e.g. production of the polyketide antibiotic actinorhodin, overview) [Streptomyces coelicolor]
pH optimum: 8 (assay at) [Streptomyces coelicolor]
Temperature optimum: 30 °C (assay at) [Streptomyces coelicolor]
Cloning: gene Sco2951, DNA and amino acid sequence determination and analysis, phylogenetic analysis, recombinant expressionin Escherichia coli strain BL21(DE3) [Streptomyces coelicolor]
Names used: malic enzyme-NAD [Streptomyces coelicolor]; ME-NAD [Streptomyces coelicolor]

Fu, Z.; Zhang, Z.; Liu, Z.; Hu, X.; Xu, P. The effects of abiotic stresses on the NADP-dependent malic enzyme in the leaves of the hexaploid wheat (2011), Biol. Plant., 55, 196-200.
Organisms: Triticum aestivum, Triticum aestivum Jinmai 47
Protein: A9LIN4 (hexaploid wheat) [Triticum aestivum, Triticum aestivum Jinmai 47]
Natural substrates and products: (S)-malate + NAD+ -> pyruvate + CO2 + NADH [Triticum aestivum, Triticum aestivum Jinmai 47]
Cofactors: NAD+ [Triticum aestivum]
Expression: down-regulated (no enzyme expression in darkness. Abscisic acid, salicylic acid, and PEG treatments completely abolish enzyme expression,) [Triticum aestivum]
Localisation: cytosol [Triticum aestivum]
Source tissue: leaf [Triticum aestivum]
pH optimum: 7.5 (assay at) [Triticum aestivum]
Cloning: DNA and amino acid sequence determination and analysis [Triticum aestivum]
Names used: NAD-dependent malic enzyme [Triticum aestivum]; NAD-ME [Triticum aestivum]

Niedzwiecka, N.; Skorkowski, E.F. Purification and properties of malic enzyme from herring Clupea harengus spermatozoa (2013), Comp. Biochem. Physiol. B, 164, 216-220.
Organisms: Clarias gariepinus, Cyprinus carpio, Salmo salar, Salmo trutta, Clupea harengus
Protein: from the Baltic Sea [Clupea harengus]
Natural substrates and products: (S)-malate + NAD+ <=> pyruvate + CO2 + NADH [Cyprinus carpio, Salmo salar, Clarias gariepinus, Clupea harengus, Salmo trutta]
Substrates and products: (S)-malate + NAD+ <=> pyruvate + CO2 + NADH (the decarboxylation reaction is preferred, overview) [Clupea harengus]; pyruvate + CO2 + NADH <=> (S)-malate + NAD+ (the rate of carboxylation of pyruvate to malate is lower than for the decarboxylation reaction) [Clupea harengus]
Cofactors: NAD+ [Cyprinus carpio, Salmo salar, Clarias gariepinus, Clupea harengus, Salmo trutta]; NAD+ (dependent on) [Clupea harengus]; NADH [Cyprinus carpio, Salmo salar, Clarias gariepinus, Clupea harengus, Salmo trutta]
Metals and ions: Mn2+ (activates) [Cyprinus carpio, Salmo salar, Clarias gariepinus, Salmo trutta]; Mn2+ (activates, Km 0.08 mM in the decarboxylation/oxidation reaction) [Clupea harengus]; Mn2+ (activates, Km is 0.08 mM) [Clupea harengus]
Inhibitors (-): ATP [Clarias gariepinus, Clupea harengus, Cyprinus carpio, Salmo salar, Salmo trutta]
KM: 0.06 mM for NADH (pH 7.0, 25°C) [Clupea harengus]; 0.16 mM for (S)-malate (pH 7.5, 25°C) [Clupea harengus]; 0.2 mM for NAD+ (pH 7.5, 25°C) [Clupea harengus]; 4.1 mM for pyruvate (pH 7.0, 25°C) [Clupea harengus]; 16.8 mM for CO2 (pH 7.0, 25°C) [Clupea harengus]
Specific activity: 4.25 µmol/min/mg (purified native enzyme, pH 7.0, 25°C, carboxylation reaction) [Clupea harengus]; 4.25 µmol/min/mg (purified native enzyme, pH 7.0, 25°C, pyruvate carboxylation) [Clupea harengus]; 36.09 µmol/min/mg (purified native enzyme, pH 7.5, 25°C, decarboxylation reaction) [Clupea harengus]; 36.09 µmol/min/mg (purified native enzyme, pH 7.5, 25°C, malate decarboxylation) [Clupea harengus]
Function: metabolism (fish spermatozoa contain a glycolytic pathway, tricarboxylic acid cycle and oxidative phosphorylation system, all of which are key pathways contributing to ATP synthesis, involving the enzyme) [Cyprinus carpio, Salmo salar, Clarias gariepinus, Clupea harengus, Salmo trutta]
Source tissue: spermatozoon (high exnzyme activity) [Clupea harengus]; spermatozoon (two molecular forms of malic enzyme are present in herring spermatozoa: an NAD-preferring malic enzyme with very high activity and an NADP-specific malic enzyme (EC 1.1.1.40) with much lower activity (ratio about 33:1)) [Cyprinus carpio, Salmo salar, Clarias gariepinus, Clupea harengus, Salmo trutta]
Subunits: x * 61000, SDS-PAGE [Clupea harengus]; tetramer (4 * 61000, SDS-PAGE) [Clupea harengus]
Molecular weight: 61000 Da (4 * 61000, SDS-PAGE) [Clupea harengus]
pH optimum: 7 (carboxylation reaction) [Clupea harengus]; 7 (pyruvate carboxylation) [Clupea harengus]; 7.5 (assay at) [Cyprinus carpio, Salmo salar, Clarias gariepinus, Salmo trutta]; 7.5 (decarboxylation reaction) [Clupea harengus]; 7.5 (malate decarboxylation) [Clupea harengus]
pH range: 6-8 (decarboxylation reaction, activity range) [Clupea harengus]; 6-9 (activity range, profile overview) [Clupea harengus]; 6-7.5 (carboxylation reaction, activity range) [Clupea harengus]
Temperature optimum: 25 °C (assay at) [Cyprinus carpio, Salmo salar, Clarias gariepinus, Clupea harengus, Salmo trutta]
Purification: native enzyme 84.7fold by anion exchange and affinity chromatography, and gel filtration [Clupea harengus]; native NAD-preferring malic enzyme 84.7fold by anion exchange and affinity chromatography followed by gel filtration [Clupea harengus]
Names used: NAD-preferring malic enzyme [Cyprinus carpio, Salmo salar, Clarias gariepinus, Clupea harengus, Salmo trutta]; NAD-preferring ME [Clupea harengus]

Hsieh, J.Y.; Chen, M.C.; Hung, H.C. Determinants of nucleotide-binding selectivity of malic enzyme (2011), PLoS ONE, 6, e25312.
Organisms: Ascaris suum
Natural substrates and products: (S)-malate + NAD+ <=> pyruvate + CO2 + NADH
Cofactors: NAD+ (His362 is involved in NAD+-specific catalysis of NAD-ME, and residue 314 may interact with the bisphosphate of the NAD+ moiety, structure analysis, overview)
Localisation: mitochondrion
Variants: K362H (the mutant enzyme displays a considerable elevation in Km for NADP+, and the kcat for NAD+ value is elevated compared to the wild-type enzyme)
Names used: m-NAD-ME

Niedzwiecka, N.; Gronczewska, J.; Skorkowski, E.F. NAD-preferring malic enzyme: localization, regulation and its potential role in herring (Clupea harengus) sperm cells (2017), Fish Physiol. Biochem., 43, 351-360.
Organisms: Clupea harengus
Natural substrates and products: (S)-malate + NAD+ <=> pyruvate + CO2 + NADH
Cofactors: NAD+
Inhibitors (-): ATP (the enzyme is competitively inhibited by ATP up to 10fold. Addition of 1 mM or 5 mM fumarate reverses ATP-dependent inhibition of the enzyme to 55 or 70% of its maximum activity, respectively)
Localisation: mitochondrion
Source tissue: sperm
Subunits: x * 61000, SDS-PAGE
Molecular weight: 61000 Da (x * 61000, SDS-PAGE)
pH optimum: 7
Names used: NAD-ME; NAD-preferring malic enzyme

Hasan, N.M.; Longacre, M.J.; Stoker, S.W.; Kendrick, M.A.; MacDonald, M.J. Mitochondrial malic enzyme 3 is important for insulin secretion in pancreatic beta-cells (2015), Mol. Endocrinol., 29, 396-410.
Organisms: Rattus norvegicus
Natural substrates and products: (S)-malate + NAD+ <=> pyruvate + CO2 + NADH
Cofactors: NAD+; NADH
Function: malfunction (knockdown of ME1 does not inhibit insulin release stimulated by glucose, pyruvate or 2-aminobicyclo [2,2,1]heptane-2-carboxylic acid-plus-glutamine)
Localisation: cytosol
Source tissue: INS-1 832/13 cell; insulinoma cell; pancreas
Variants: generation of Me1 single and double knockdown cell lines, thereby generating cell line 753(H)/Me1-753(P), overview. The level of Me1 mRNA in the double-knockdown cell line Me1-753(H)/Me1-753(P) is decreased to 2% as compared with 14% in the single knockdown Me1-753(H) cell line. The level of Me2mRNAis lowered by only 10% in the Me1-753(H) cell line and Me3 mRNA is lowered by only 27% in the Me1-753(H) cell line and lowered by only 35% in the Me1-753(H)/Me1-753(P) cell line. Resident siRNA might interfere with the expression of the siRNA expressed from the second vector. Knockdown of isozyme ME3, EC 1.1.1.40, but not ME1 or ME2 (both EC 1.1.1.39) alone or together, inhibits insulin release stimulated by glucose, pyruvate or 2-aminobicyclo [2,2,1]heptane-2-carboxylic acid-plus-glutamine. In the Me3 double-knockdown cells, the level of Me1 mRNA is not significantly decreased in the Me3-628(P)/Me2-725(H) and Me3-1672(P)/Me2-725(H) cell lines. However, a 32%, 49%, and 47% decrease in ME1 activity is observed in the cell lines Me3-628(P), Me3-628(P)/Me2-725(H), and Me3-628(P)/Me2-2124(H), respectively
pH optimum: 7.5 (assay at)
Cloning: gene ME1, quantitative RT-PCR expression analysis of isozymes Me1, Me2, and Me3 in wild-type strain and mutant Me1 strains
Names used: cytosolic malic enzyme; ME1

Tronconi, M.A.; Wheeler, M.C.; Martinatto, A.; Zubimendi, J.P.; Andreo, C.S.; Drincovich, M.F. Allosteric substrate inhibition of Arabidopsis NAD-dependent malic enzyme 1 is released by fumarate (2015), Phytochemistry, 111, 37-47.
Organisms: Arabidopsis thaliana
Protein: NAD-ME2 (Q8L7K9), NAD-ME1 (Q9SIU0)
Natural substrates and products: (S)-malate + NAD+ <=> pyruvate + CO2 + NADH
Substrates and products: NAD-ME1 has a regulatory site for L-malate that can also bind fumarate; NAD-ME1 has a regulatory site for L-malate that can also bind fumarate. L-Malate binding to this site elicits a sigmoidal and low substrate-affinity response, whereas fumarate binding turns NAD-ME1 into a hyperbolic and high substrate affinity enzyme. This effect is also observed when the allosteric site is either removed or altered. Fumarate is not really an activator, but suppresses the inhibitory effect of L-malate. Residues Arg50, Arg80 and Arg84 show different roles in organic acid binding. These residues form a triad, which is the basis of the homo and heterotrophic effects that characterize NAD-ME1
Cofactors: NAD+; NADH
Metals and ions: Mg2+ (a divalent metal ion, Mn+2 or Mg+2+, is essential for the enzyme reaction); Mn2+ (a divalent metal ion, Mn+2 or Mg+2+, is essential for the enzyme reaction)
Activators (+): fumarate (Arabidopsis NAD-ME1 is strongly stimulated by fumarate. Fumarate binding turns NAD-ME1 into a hyperbolic and high substrate affinity enzyme. This effect is also observed when the allosteric site is either removed or altered. Hence, fumarate is not really an activator, but suppresses the inhibitory effect of L-malate. Binding of L-malate and fumarate at the same allosteric site); fumarate (Arabidopsis NAD-ME1 is strongly stimulated by fumarate. Fumarate binding turns NAD-ME1 into a hyperbolic and high substrate affinity enzyme. This effect is also observed when the allosteric site is either removed or altered. Hence, fumarate is not really an activator, but suppresses the inhibitory effect of L-malate. Binding of L-malate and fumarate at the same allosteric site. Arg84 is essential for fumarate activation)
KM: Arabidopsis NAD-ME1 exhibits a non-hyperbolic behavior for the substrate L-malate and presents a sigmoidal kinetic response for L-malate. Fumarate binding turns NAD-ME1 into a hyperbolic and high substrate affinity enzyme, overview; NAD-ME2 shows a typical hyperbolic behavior
Function: mutants and chimeric proteins of NAD-ME1 and -2 indicated that the amino-terminal region of NAD-ME1 is implicated in fumarate activation and sigmoidal L-malate responses, structure-function analysis, overview; residues Arg50, Arg80 and Arg84 show different roles in organic acid binding. These residues form a triad, which is the basis of the homo and heterotrophic effects that characterize NAD-ME1. Mutants and chimeric proteins of NAD-ME1 and -2 indicated that the amino-terminal region of NAD-ME1 is implicated in fumarate activation and sigmoidal L-malate responses, structure-function analysis, overview; physiological function (plant mitochondria can use L-malate and fumarate, which accumulate in large levels, as respiratory substrates. In part, this property is due to the presence of NAD-dependent malic enzymes (NAD-ME). Malic enzyme tracers reveal hypoxia-induced switch in adipocyte NADPH pathway usage); physiological function (Plant mitochondria can use L-malate and fumarate, which accumulate in large levels, as respiratory substrates. In part, this property is due to the presence of NAD-dependent malic enzymes (NAD-ME). Malic enzyme tracers reveal hypoxia-induced switch in adipocyte NADPH pathway usage. Important role of NAD-ME1 in processes that control flow of C4 organic acids in Arabidopsis mitochondrial metabolism.. NAD-ME1 exhibits a complex homo and heterotrophic allosteric regulation with L-malate wielding an inhibitory effect that is cancelled by competitive fumarate binding)
Localisation: mitochondrion
Variants: mutants and chimeric proteins of NAD-ME1 and -2 indicated that the amino-terminal region of NAD-ME1 is implicated in fumarate activation and sigmoidal L-malate responses, structure-function analysis, overview. Generation of chimeric protein NAD-ME1q, which is composed of the first 176 amino acid residues of isozyme NAD-ME2 and the central and C-terminal sequence of isozyme NAD-ME1, exhibits a significantly lower Km L-malate value than the parental isoforms and a hyperbolic behavior that is not modified by fumarate; mutants and chimeric proteins of NAD-ME1 and -2 indicated that the amino-terminal region of NAD-ME1 is implicated in fumarate activation and sigmoidal L-malate responses, structure-function analysis, overview. Generation of the chimeric protein NAD-ME2q, that possesses the first 176 amino acid residues of NAD-ME1 and the central and C-terminal sequence of NAD-ME2, presents a sigmoidal L-malate response similar to the one for NAD-ME1, but also a higher Km L-malate value and a lower kcat value. NAD-ME2q is activated by fumarate and an increase in its concentration produces a decrease in Km and nH values. At 4 mM fumarate, the Lmalate saturation curve is hyperbolic (nH = 1.1) with an 8fold decrease in Km value. There are no significant changes in kcat value by addition of fumarate, which implies a 9fold increase in NAD-ME2q catalytic efficiency when compared to the enzyme in the absence of fumarate; R50A (site-directed mutagenesis, the mutant does not show altered kinetics after addition of fumarate); R80A (site-directed mutagenesis, the mutant shows altered kinetics after addition of fumarate); R84A (site-directed mutagenesis, the mutant does not show altered kinetics after addition of fumarate)
Cloning: recombinant expression of His-tagged wild-type and mutant enzymes in Escherichia coli strain BL21(DE3)
Names used: AT2g13560; At4g00570; NAD-dependent malic enzyme 1; NAD-dependent malic enzyme 2; NAD-ME1; NAD-ME2

Babayev, H.; Mehvaliyeva, U.; Aliyeva, M.; Feyziyev, Y.; Guliyev, N. The study of NAD-malic enzyme in Amaranthus cruentus L. under drought (2014), Plant Physiol. Biochem., 81, 84-89.
Organisms: Amaranthus cruentus
Natural substrates and products: (S)-malate + NAD+ <=> pyruvate + CO2 + NADH
Cofactors: NAD+; NADH
Metals and ions: Mn2+ (activates the enzyme in mitochondria, kinetics, overview)
Activators (+): L-malate (activates the enzyme in mitochondria); NAD+ (activates the enzyme in mitochondria)
KM: Michaelis-Menten kinetics
Expression: up-regulated (drought induces two of three isozymes in mesophyll and bundle sheath cells)
Localisation: cytosol (in the pre-anthesis phase NAD-ME isoform with MW 115 kDa occurs in cytosol of mesophyll and bundle sheath cells of control and drought-exposed plants. In mesophyll cells 100% activity is found in cytosol fractions, and about 9.4% of the total NAD-ME activity is localized in cytosol of bundle sheath cells); mitochondrion (one of NAD-ME isoforms with MW 110 kDa is located in mitochondria of bundle sheath cells of control and drought-exposed plants, and another isoform of MW 121 kDa is formed in mitochondria of bundle sheath cells under influence of drought. After resuming watering the 121 kDa isoform disappears again. About 90.6% of the total NAD-ME activity is localized in mitochondrial stroma of bundle sheath cells); several molecular forms of NAD-ME with different subcellular localization patterns in the studied phases of amaranth ontogenesis. No enzyme activity is observed experimentally in chloroplasts of mesophyll and bundle sheath cells
Source tissue: bundle sheath cell; leaf; mesophyll cell (in mesophyll cells, 100% activity is found in cytosol fractions); no enzyme activity is observed experimentally in chloroplasts of mesophyll and bundle sheath cells
Molecular weight: 110000 Da (mitochondrial isozyme of bundle sheath cells of control and drought-exposed plants); 115000 Da (cytosolis isozyme of mesophyll and bundle sheath cells of control and drought-exposed plants); 121000 Da (mitochondrial isozyme of bundle sheath cells of drought-exposed plants)
pH optimum: 7.5-7.6 (assay at)
Temperature optimum: 37 °C (assay at)
Names used: NAD-malate dehydrogenase; NAD-malic enzyme; NAD-ME

Tronconi, M.A.; Andreo, C.S.; Drincovich, M.F. Chimeric structure of plant malic enzyme family Different evolutionary scenarios for NAD- and NADP-dependent isoforms (2018), Front. Plant Sci., 9, 565 .
Organisms: Arabidopsis thaliana
Protein: NAD-ME2 (Q8L7K9), NAD-ME1 (Q9SIU0)
Natural substrates and products: (S)-malate + NAD+ -> pyruvate + CO2 + NADH; (S)-malate + NAD+ -> pyruvate + CO2 + NADH + H+
Substrates and products: the enzyme is unable to decarboxylate oxaloacetate
Cofactors: NAD+
Localisation: mitochondrion
Names used: mNAD-ME1 (isoform); mNAD-ME2 (isoform)

Wen, Z.; Zhang, M. Possible involvement of phosphoenolpyruvate carboxylase and NAD-malic enzyme in response to drought stress. A case study a succulent nature of the C4-NAD-ME type desert plant, Salsola lanata (Chenopodiaceae) (2017), Funct. Plant Biol., 44, 1219-1228 .
Organisms: Climacoptera lanata
Protein: i.e. Salsola lanata
Natural substrates and products: (S)-malate + NAD+ -> pyruvate + CO2 + NADH + H+
Substrates and products: the enzyme is unable to decarboxylate oxaloacetate
Cofactors: NAD+; NADH
Metals and ions: Mn2+ (10 mM used in assay conditions)
Expression: down-regulated (enzyme activity decreases significantly under moderate and severe stress, and coincides with a change of leaf water content rather than the amount of alpha subunit mRNA and protein. Leaf dehydration may cause the decrease of enzyme activity under water stress)
Localisation: mitochondrion
Source tissue: leaf
Subunits: x * 65000, alpha-subunit, SDS-PAGE
Names used: decarboxylating NAD-malic enzyme; NAD-malic enzyme; NAD-ME

Eprintsev, A.T.; Fedorin, D.N.; Gataullina, M.O.; Igamberdiev, A.U. Two forms of NAD-malic enzyme in maize leaves are regulated by light in opposite ways via promoter methylation (2020), J. Plant Physiol., 251, 153193 .
Organisms: Zea mays
Protein: cultivar Voronezhskaya 76
Natural substrates and products: (S)-malate + NAD+ <=> pyruvate + CO2 + NADH + H+ (the enzyme acts preferably in the direction of malate decarboxylation, the reverse reaction proceeds with much lower rate); pyruvate + CO2 + NADH + H+ <=> (S)-malate + NAD+ (the enzyme acts preferably in the direction of malate decarboxylation, the reverse reaction proceeds with much lower rate)
Cofactors: NAD+; NADH
Metals and ions: Mg2+ (activates); Mn2+ (activates, 5 mM used in assay conditions)
KM: 0.00015 mM for NADH (isoform ME1, at pH 6.5 and 37°C); 0.00018 mM for NADH (isoform ME2, at pH 6.5 and 37°C); 0.00035 mM for NAD+ (isoform ME1, at pH 6.5 and 37°C); 0.00037 mM for NAD+ (isoform ME2, at pH 6.5 and 37°C); 0.00125 mM for pyruvate (isoform ME2, at pH 6.5 and 37°C); 0.00158 mM for pyruvate (isoform ME1, at pH 6.5 and 37°C); 0.003 mM for (S)-malate (isoform ME2, at pH 6.5 and 37°C); 0.0035 mM for (S)-malate (isoform ME1, at pH 6.5 and 37°C)
Specific activity: 0.04 µmol/min/mg (enzyme from homogenate, at pH 6.5 and 37°C); 4.7 µmol/min/mg (enzyme after 117fold purification, at pH 6.5 and 37°C)
Expression: down-regulated (the enzymes total activity is suppressed by white light and by red light (660 nm)); up-regulated (the enzymes total activity is high in darkness and upon irradiation by far-red light (730 nm))
Source tissue: leaf
pH optimum: 6.4 (pH optimum of isoform ME1 in the forward reaction); 6.7 (pH optimum of isoform ME1 in the reverse reaction); 6.9 (pH optimum of isoform ME2 in the forward reaction); 7.3 (pH optimum of isoform ME2 in the reverse reaction)
Purification: ammonium sulfate precipitation, DEAE Sephacel column chromatography, and Sephadex G-25 gel filtration
Names used: ME1 (isoform); ME2 (isoform); NAD-dependent malate dehydrogenase (decarboxylating); NAD-malic enzyme

Watson-Lazowski, A.; Papanicolaou, A.; Sharwood, R.; Ghannoum, O. Investigating the NAD-ME biochemical pathway within C4 grasses using transcript and amino acid variation in C4 photosynthetic genes (2018), Photosynth. Res., 138, 233-248 .
Organisms: Astrebla pectinata, Diplachne fusca, Disakisperma dubium, Panicum coloratum, Panicum virgatum
Natural substrates and products: (S)-malate + NAD+ <=> pyruvate + CO2 + NADH + H+ [Panicum virgatum, Panicum coloratum, Disakisperma dubium, Diplachne fusca, Astrebla pectinata]; pyruvate + CO2 + NADH + H+ <=> (S)-malate + NAD+ [Panicum virgatum, Panicum coloratum, Disakisperma dubium, Diplachne fusca, Astrebla pectinata]
Cofactors: NAD+ [Panicum virgatum, Panicum coloratum, Disakisperma dubium, Diplachne fusca, Astrebla pectinata]; NADH [Panicum virgatum, Panicum coloratum, Disakisperma dubium, Diplachne fusca, Astrebla pectinata]
Localisation: mitochondrion [Panicum virgatum, Panicum coloratum, Disakisperma dubium, Diplachne fusca, Astrebla pectinata]
Source tissue: bundle sheath [Panicum virgatum, Panicum coloratum, Disakisperma dubium, Diplachne fusca, Astrebla pectinata]
Names used: NAD-malic enzyme [Panicum virgatum, Panicum coloratum, Disakisperma dubium, Diplachne fusca, Astrebla pectinata]; NAD-ME1 (isoform) [Panicum virgatum, Panicum coloratum, Disakisperma dubium, Diplachne fusca, Astrebla pectinata]; NAD-ME2 (isoform) [Panicum virgatum, Panicum coloratum, Disakisperma dubium, Diplachne fusca, Astrebla pectinata]